Organism: Pseudomonas aeruginosa PAO1
Source: PAMDB

## Metabolites
Chloride

Pathway: Aldosterone-regulated sodium reabsorption (pae04960)